PAOX: pathway-derived functional interactions
Reactome functional interaction network. Organism: Homo sapiens.

PAOX is functionally linked, without direction, to [same complex, shared input] PEX10, PEX12, PEX13, PEX14, PEX2, PEX5.